# Malignant Bone Neoplasm
Organism: Homo sapiens
Source: DisGeNet, disease

Members (8):
- BAP1, MMP2, MMP9, NCOA3, PLAU, PLOD2, PTGS2, TGFBR2